Organism: Streptococcus pyogenes serotype M3 (strain ATCC BAA-595 / MGAS315)

Sub-pathway: CTP from cytidine
Step 1 of 3: Uridine kinase, gene udk (SpyM3_1042), UniProt P0DH36, EC 2.7.1.48
  uridine + ATP = UMP + ADP + H(+) [RHEA:16825]
  cytidine + ATP = CMP + ADP + H(+) [RHEA:24674]
  Location: Cytoplasm
  Evidence for the pathway: by sequence model

Pathway: CTP biosynthesis via salvage pathway (pyrimidine metabolism) in Streptococcus pyogenes serotype M3 (strain ATCC BAA-595 / MGAS315).
